2-ethylhexyldiphenylphosphate
Rattus norvegicus, Comparative Toxicogenomics Database, MeSH C018535

Effects on cell and tissue processes:
- 2-ethylhexyldiphenylphosphate results in decreased carboxylic ester hydrolase activity, in Microsomes, Liver (PMID 32511959)
- 2-ethylhexyldiphenylphosphate results in decreased lysine decarboxylase activity, in PC12 Cells (PMID 25264276)
